A drug group

Name of this drug group: Vidofludimus
KEGG drug group DG03352

[Members]
- D13127  Vidofludimus (USAN/INN)
- D13128  Vidofludimus calcium (USAN)
